KRT33B: pathway-derived functional interactions
Reactome functional interaction network. Organism: Homo sapiens.

- KRT33B is functionally linked, without direction, to [same complex, shared input] KRT1, KRT2, KRT3, KRT4, KRT5, KRT6A, KRT6B, KRT6C, KRT7, KRT71, KRT72, KRT73, KRT74, KRT75, KRT76, KRT77, KRT78, KRT79, KRT8, KRT80, KRT81, KRT82, KRT83, KRT84, KRT85, KRT86.